wilforine
Homo sapiens, Comparative Toxicogenomics Database, MeSH C535115

Wilforine results in increased phosphorylation of protein:
- SLCO1B1 (PMID 34958783)

Interactions in context:
- wilforine inhibits the reaction [SLCO1B1 protein binds to and results in increased uptake of 2',7'-dichlorofluorescein] (PMID 34958783)
- wilforine inhibits the reaction [SLCO1B1 protein results in increased uptake of pitavastatin] (PMID 34958783)
